Xrcc1 (MGI:MGI:99137)
Organism: Mus musculus
Type: Gene Ontology causal activity model

Annotated activities:
- Xrcc1 acts causally upstream of or within DNA repair (occurs in CNS neuron (sensu Vertebrata); occurs in cerebellum) [mutant phenotype: PMID 19633665]
- Xrcc1 acts causally upstream of or within hippocampus development (results in development of hippocampus) [mutant phenotype: PMID 19633665]